Relations of Homo sapiens LDB3 in Comparative Toxicogenomics Database, through Pathway Commons

LDB3 is affected by 2,2',5,5'-tetrachlorobiphenyl [PMID 36804509]; Aflatoxin B2 alpha [PMID 30157460]; aflatoxin B1 [PMID 30157460]; benzo[a]pyrene [PMID 27901495, 30157460]; benzo[a]pyrene diol epoxide I [PMID 20382639]; benzo[e]pyrene [PMID 30157460]; bis(2-ethylhexyl) phthalate [PMID 31163220]; bisphenol A [PMID 31601247, 37567409]; cadmium atom [PMID 35301059]; carbamazepine [PMID 25979313]; daunorubicin [PMID 26537877, 28940058]; diazinon [PMID 22964155]; doxorubicin [PMID 26537877, 28940058, 29803840]; etoposide [PMID 29397400]; fulvestrant [PMID 31601247]; methapyrilene [PMID 30157460]; mitoxantrone [PMID 26537877, 28940058]; nickel atom [PMID 24768652, 25583101]; sunitinib [PMID 31533062]; testosterone [PMID 33359661]; trichostatin A [PMID 24935251]; triclosan [PMID 30510588]; valproic acid [PMID 25979313, 29154799].